L-arginine biosynthesis in Candida dubliniensis (strain CD36 / ATCC MYA-646 / CBS 7987 / NCPF 3949 / NRRL Y-17841) (Yeast)

Class: Amino-acid biosynthesis

Sub-pathway: L-ornithine and N-acetyl-L-glutamate from L-glutamate and N(2)-acetyl-L-ornithine (cyclic)
Step 1 of 1: Arginine biosynthesis bifunctional protein ArgJ, mitochondrial, gene CD36_71970, UniProt B9WK98, EC 2.3.1.35, 2.3.1.1
  N(2)-acetyl-L-ornithine + L-glutamate = N-acetyl-L-glutamate + L-ornithine [RHEA:15349]
  L-glutamate + acetyl-CoA = N-acetyl-L-glutamate + CoA + H(+) [RHEA:24292]
  Location: Mitochondrion matrix
  Evidence for the pathway: by sequence model

Sub-pathway: N(2)-acetyl-L-ornithine from L-glutamate
Step 1 of 4: Amino-acid acetyltransferase, mitochondrial, gene ARG2, UniProt B9W7S3, EC 2.3.1.1
  L-glutamate + acetyl-CoA = N-acetyl-L-glutamate + CoA + H(+) [RHEA:24292]
  Location: Mitochondrion
Step 1 of 4: Arginine biosynthesis bifunctional protein ArgJ, mitochondrial, gene CD36_71970, UniProt B9WK98, EC 2.3.1.35, 2.3.1.1
  N(2)-acetyl-L-ornithine + L-glutamate = N-acetyl-L-glutamate + L-ornithine [RHEA:15349]
  L-glutamate + acetyl-CoA = N-acetyl-L-glutamate + CoA + H(+) [RHEA:24292]
  Location: Mitochondrion matrix
  Evidence for the pathway: by sequence model
